EC 3.4.22.n14 (SABIO-RK enzyme)
Class: Hydrolases > Acting on peptide bonds (peptide hydrolases) > Cysteine endopeptidases

Reactions measured:
- H2O + Arg-Leu-Arg-Gly-Gly-AMC <-> Arg-Leu-Arg-Gly-Gly + 7-Amino-4-methylcoumarin
- H2O + ISG15-AMC <-> ISG15 + 7-Amino-4-methylcoumarin
- H2O + Z-Arg-Leu-Arg-Gly-Gly-AMC <-> Z-Arg-Leu-Arg-Gly-Gly + 7-Amino-4-methylcoumarin
- 8-Trifluoromethyladenine + Papain-like protease <-> Enzyme-inhibitor complex
- Papain-like protease + 3-Chloro-N-[5-(7-ethoxy-1-benzofuran-2-yl)-1,3,4-oxadiazol-2-yl]-1-benzothiophene-2-carboxamide <-> Enzyme-inhibitor complex
- Papain-like protease + 1-(4-Aminophenyl)sulfonyl-4,6-dimethylpyrimidin-2-one <-> Enzyme-inhibitor complex
- Papain-like protease + Pranlukast <-> Enzyme-inhibitor complex
- 3,4-Dihydroxybenzaldehyde + Papain-like protease <-> Enzyme-inhibitor complex
- H2O + Arg-Leu-Arg-Gly-Gly-AMC <-> Arg-Leu-Arg-Gly-Gly + AMC
- H2O + Ubiquitin-AMC <-> Ubiquitin + 7-Amino-4-methylcoumarin
- H2O + Dabcyl-FRLKGGAPIKGV-Edans <-> APIKGV-Edans + Dabcyl-FRLKGG
- H2O + Dabcyl-FKKKGGGDVKE-Edans <-> GDVKE-Edans + Dabcyl-FKKKGG